AGR2 (anterior gradient homolog 2 (Xenopus laevis))
Signalling relations curated in SPIKE. Organism: Homo sapiens.

Interacts with: UBQLN4 (IP) [PMID 16713569]; TAGLN (Y2H) [PMID 17145710, 17353931]; CCDC90B (Y2H) [PMID 16169070]; POM121 (IP) [PMID 16189514, 16713569]; BRD7 (IP) [PMID 16169070, 16713569]; MED31 (IP) [PMID 16169070, 16713569]; CRMP1 (IP) [PMID 16169070, 16713569]